Organism: Yersinia enterocolitica serotype O:8 / biotype 1B (strain NCTC 13174 / 8081)

Member: Galactokinase, gene galK (YE2919), UniProt A1JRX5, EC 2.7.1.6
  alpha-D-galactose + ATP = alpha-D-galactose 1-phosphate + ADP + H(+) [RHEA:13553]
  Location: Cytoplasm
  Evidence for the pathway: by sequence model

Pathway: galactose metabolism (carbohydrate metabolism) in Yersinia enterocolitica serotype O:8 / biotype 1B (strain NCTC 13174 / 8081).
